Organism: Homo sapiens
Assembly: Heterotetramer

Components:
- di-mu-sulfido-diiron (CHEBI:190135), 1 copy
- tri-mu-sulfido-mu3-sulfido-triiron (CHEBI:21137), 1 copy
- heme b (CHEBI:26355), 1 copy
- tetra-mu3-sulfido-tetrairon (CHEBI:49883), 1 copy
- FAD(3-) (CHEBI:57692), 1 copy
- SDHD (Succinate dehydrogenase [ubiquinone] cytochrome b small subunit, mitochondrial, UniProt O14521), 1 copy
- SDHB (Succinate dehydrogenase [ubiquinone] iron-sulfur subunit, mitochondrial, UniProt P21912), 1 copy
- SDHA (Succinate dehydrogenase [ubiquinone] flavoprotein subunit, mitochondrial, UniProt P31040), 1 copy
- SDHC (Succinate dehydrogenase cytochrome b560 subunit, mitochondrial, UniProt Q99643), 1 copy

EC: 1.3.5.1
Rhea reactions: RHEA:40523
Reactome: R-HSA-70990, R-HSA-165631
PDB structures: 8gs8
Evidence: physical interaction evidence used in manual assertion (ECO:0000353); emdb:EMD-34225
References: PMID 11803021, PMID 37098072, PMID 30030361

Complex: Mitochondrial respiratory chain complex II
Complex Portal accession: CPX-561
Also called: Succinate dehydrogenase complex; succinate dehydrogenase (ubiquinone); Respiratory chain complex II; Succinate:ubiquinone oxidoreductase; CII; SQR; Fumarate reductase complex; Menaquinol: fumarate oxidoreductase

Key role in aerobic respiration, in which mitochondrial enzymes accept electrons from electron carriers reduced in glycolysis and the tricarboxylic acid cycle. Catalyzes the oxidation of succinate to fumarate as part of tricarboxylic acid cycle and and transfers the electrons to coenzyme Q of the respiratory chain to form ubiquinol. Under most conditions the electrons are used to reduce oxygen, allowing ATP synthesis. SDHA and SDHB form the catalytic dimer that is anchored to the matrix surface of the mitochondrial inner membrane by SDHC and SDHD, integral membrane proteins of the membrane dimer. Electrons flow from succinate to the FAD, and sequentially through the [2Fe:2S], the [4Fe:4S], and the [3Fe:4S] clusters. From there, electrons enter the membrane dimer which contains a b-type heme and the active site for ubiquinone reduction.

Gene Ontology: respiratory chain complex II (succinate dehydrogenase) (GO:0045273); mitochondrial inner membrane (GO:0005743); succinate dehydrogenase (ubiquinone) activity (GO:0008177); mitochondrial electron transport, succinate to ubiquinone (GO:0006121); tricarboxylic acid cycle (GO:0006099); mitochondrial ATP synthesis coupled proton transport (GO:0042776)